MNXR134930: 4-methyl-trans-hex-2-enoyl-ACP:NAD+ oxidoreductase (A-specific)

Reaction: NADH + 4-methyl-trans-hex-2-enoyl-ACP = 4-methyl-hexanoyl-ACP + NAD(+)
Not balanced or not checked.
Compounds:
- NADH (MNXM10; chebi:57945), C21H27N7O14P2, charge -2, SMILES NC(=O)C1=CN([C@@H]2O[C@H](COP(=O)([O-])OP(=O)([O-])OC[C@H]3O[C@@H](N4C=NC5=C4N=CN=C5N)[C@H](O)[C@@H]3O)[C@@H](O)[C@H]2O)C=CC1
- 4-methyl-trans-hex-2-enoyl-ACP (MNXM8149; seedM:cpd11498)
- 4-methyl-hexanoyl-ACP (MNXM8147; seedM:cpd11499)
- NAD(+) (MNXM8; chebi:57540), C21H26N7O14P2, charge -1, SMILES NC(=O)C1=CC=C[N+]([C@@H]2O[C@H](COP(=O)([O-])OP(=O)([O-])OC[C@H]3O[C@@H](N4C=NC5=C4N=CN=C5N)[C@H](O)[C@@H]3O)[C@@H](O)[C@H]2O)=C1
EC numbers: 1.3.1.0

The same reaction in each source database:
- ModelSEED rxn05433 (4-methyl-trans-hex-2-enoyl-ACP:NAD+ oxidoreductase (A-specific)): NADH + H+ + 4-methyl-trans-hex-2-enoyl-ACP = NAD + 4-methyl-hexanoyl-ACP
